GnRH neuron patterning enabled by tcf12 Drer
Organism: Danio rerio
Type: Gene Ontology causal activity model

Activities:
1. activity of tcf12 [mutant phenotype: PMID 32620954]
   is causally upstream of or within neuron projection development [mutant phenotype: PMID 32620954]
Other statements:
- molecular_function
- neuron projection development
- tcf12

Gene products: tcf12